The Syncytin (Syncytin) Family (TC 1.G.9)

Transporter Classification Database family. Class 1: Channels/Pores; subclass 1.G: Viral Fusion Pores. Superfamily: Viral Envelope Fusion Protein (Env-FP) Superfamily.

Syncytin-1 of the endogenous defective retrovirus HERV-W, is a 'captive' retroviral envelope protein involved in placental morphogenesis (Mi et al., 2000). The viral protein has assumed an important function in mammalian physiology. Expression of recombinant syncytin induces formation of giant syncytia, and fusion of a human trophoblast cell line is mediated by syncytin. Thus, syncytin, a probable viral membrane fusion protein, mediates placental cytotrophoblast fusion in vivo, and thus is important for human placental morphogenesis (Mi et al., 2000). The ERVW-1 receptor is SLC1A5/ASCT-2/RDR/ATB0, a sodium-dependent neutral amino acid transporter B0 (2.A.23.3.3), and their interaction is mediated by connexin 43. Both proteins are essential for trophoblast cell fusion (Dunk et al., 2012). Fusion in the placenta is facilitated by syncytin 1 and syncytin 2. These syncytins arose from retroviral sequences that entered the primate genome 25 million and more than 40 million years ago, respectively. Syncytins and their receptors are involved in fusion events during human reproduction and during tumorigenesis. (Soygur and Sati 2016). The effects of individually silenced N-glycosylation sites and non-synonymous single-nucleotide polymorphisms on the fusogenic function of human syncytin-2 have been demonstrated (Cui et al. 2016).Syncytins have bee reviewed by Hernández and Podbilewicz 2017.